MNXR149555: 4-isopropenyl-7-methyloxepan-2-one lactonohydrolase

Reaction: H(+) + (3S,6R)-6-hydroxy-3-isopropenylheptanoate = (4S,7R)-4-isopropenyl-7-methyloxepan-2-one + H2O
Mass and charge balanced.
Compounds:
- H(+) (MNXM1; mnx:PROTON), H, charge 1, SMILES [H+]
- (3S,6R)-6-hydroxy-3-isopropenylheptanoate (MNXM2891; chebi:64226), C10H17O3, charge -1, SMILES C=C(C)[C@@H](CC[C@@H](C)O)CC(=O)[O-]
- (4S,7R)-4-isopropenyl-7-methyloxepan-2-one (MNXM2045; chebi:233), C10H16O2, charge 0, SMILES C=C(C)[C@H]1CC[C@@H](C)OC(=O)C1
- H2O (WATER; mnx:WATER), H2O, charge 0, SMILES [H]O[H]
EC numbers: 3.1.1.83 (monoterpene epsilon-lactone hydrolase)

The same reaction in each source database:
- KEGG R06392 (4-isopropenyl-7-methyloxepan-2-one lactonohydrolase): (4S,7R)-4-Isopropenyl-7-methyl-2-oxo-oxepanone + H2O <=> (3S)-6-Hydroxy-3-isopropenyl-heptanoate
- MetaCyc RXN-9421: (4S,7R)-4-isopropenyl-7-methyloxepan-2-one + H2O => H+ + (3S,6R)-6-hydroxy-3-isopropenyl-heptanoate
- Rhea 32515: (4S,7R)-4-isopropenyl-7-methyloxepan-2-one + H2O = (3S,6R)-6-hydroxy-3-isopropenylheptanoate + H(+)
- ModelSEED rxn14136 (4-isopropenyl-7-methyloxepan-2-one lactonohydrolase; R06392): H2O + (4S,7R)-4-Isopropenyl-7-methyl-2-oxo-oxepanone = H+ + (3S)-6-Hydroxy-3-isopropenyl-heptanoate
- ModelSEED rxn25540 (RXN-9421.c): H2O + (4S,7R)-4-Isopropenyl-7-methyl-2-oxo-oxepanone = H+ + (3S,6R)-6-hydroxy-3-isopropenyl-heptanoate
